MNXR100473: L-gulonate reductase

Reaction: 2 NADH + beta-D-fructuronic acid = L-gulonate + 2 NAD(+)
Not balanced or not checked.
EC numbers: 1.1.1.380 (L-gulonate 5-dehydrogenase)

The same reaction in each source database:
- BiGG GULNLR (L-gulonate reductase): D-Fructuronate + 2 Nicotinamide adenine dinucleotide - reduced = 2 Nicotinamide adenine dinucleotide + L-gulonate
